4-nitrophenol
Danio rerio, Comparative Toxicogenomics Database, MeSH C024836

4-nitrophenol results in increased expression of mRNA:
- socs3a (PMID 22205996)

Interactions in context:
- UGT1A1 protein results in increased glucuronidation of 4-nitrophenol (PMID 24728488)
- UGT1A7 protein results in increased glucuronidation of 4-nitrophenol (PMID 24728488)
- UGT1B1 protein results in increased glucuronidation of 4-nitrophenol (PMID 24728488)

Effects on cell and tissue processes:
- 4-nitrophenol results in increased positive regulation of leukocyte proliferation, in Neutrophils (PMID 29902668)
